Reaction: myo-inositol + phosphate = 1D-myo-inositol 4-phosphate + H2O
Mass and charge balanced.

The same reaction in each source database:
- BiGG: Myo-Inositol + Phosphate = H2O H2O + 1D-myo-Inositol 4-phosphate
- BiGG: H+ + Myo-Inositol + Phosphate = H2O H2O + 1D-myo-Inositol 4-phosphate
- BiGG: 2 H+ + Myo-Inositol + Phosphate = H2O H2O + 1D-myo-Inositol 4-phosphate
- KEGG: myo-Inositol 4-phosphate + H2O <=> myo-Inositol + Orthophosphate
- MetaCyc: 1D-myo-inositol 4-monophosphate + H2O => myo-inositol + phosphate
- Rhea: 1D-myo-inositol 4-phosphate + H2O = myo-inositol + phosphate
- ModelSEED: H2O + Inositol 4-phosphate = Phosphate + L-Inositol
- VMH: Water + 1D-myo-inositol 4-phosphate(2-) => hydrogenphosphate + myo-inositol

Names: 1D-myo-Inositol 4-phosphate phosphohydrolase; Myo-inositol 4-phosphatase; 1D-myo-inositol 4-phosphate phosphohydrolase; R01186; myo-Inositol 4-phosphate phosphahydrolase; myo-inositol 4-phosphatase; RXN-10952.d; inositol-phosphate phosphatase
EC numbers: 3.1.3.25 (inositol-phosphate phosphatase)
Source identifiers: BiGG MI4PP, BiGG MI4PP_1, BiGG MI4PP_2, KEGG R01186, MetaCyc RXN-10952, Rhea 30735, ModelSEED rxn00882, ModelSEED rxn28169, VMH MI4PP
MetaNetX MNXR189729
